# NtrC - Rhodobacterales

Organism: Rhodobacterales
Source: RegPrecise 3
Regulator type: Transcription factor
Regulation mode: activator (repressor)
Genomes: Silicibacter TM1040 (19 genes); Sulfitobacter sp. EE-36 (24 genes); Roseovarius nubinhibens ISM (9 genes); Hyphomonas neptunium ATCC 15444 (7 genes); Silicibacter pomeroyi DSS-3 (9 genes); Oceanicola batsensis HTCC2597 (21 genes); Rhodobacter sphaeroides 2.4.1 (12 genes); Jannaschia sp. CCS1 (33 genes); Loktanella vestfoldensis SKA53 (22 genes); Oceanicola granulosus HTCC2516 (19 genes); Roseobacter sp. MED193 (32 genes); Roseovarius sp. 217 (18 genes); Rhodobacterales bacterium HTCC2654 (25 genes); Paracoccus denitrificans PD1222 (10 genes)
Most common sites: TGCACAAGGATTAGGCA, CGCACAAAAAACAGGCA, CGCCTAAATAACAAGCA, CGCTTATTTTTTAATCA, TGCCAAAAAATTGTGCA, TGCCTATTTTTTAACCA

Regulated gene orthologs, most conserved first:
- nifR3 (Predicted oxidoreductase, FAD binding): 14 of 14 genomes (TM1040_1363, EE36_14997, ISM_16645, HNE_2013, SPO2089, OB2597_03097, RSP_2836, Jann_2236, SKA53_04878, OG2516_04471, MED193_04621, ROS217_20467, RB2654_03209, Pden_4131)
- ntrB (Nitrogen regulation protein NR(II) (EC 2.7.3.-)): 14 of 14 genomes (TM1040_1362, EE36_15002, ISM_16640, HNE_2012, SPO2088, OB2597_03102, RSP_2837, Jann_2237, SKA53_04873, OG2516_04466, MED193_04616, ROS217_20462, RB2654_03214, Pden_4130)
- ntrC (Nitrogen regulation protein NR(I), Fis family): 14 of 14 genomes (TM1040_1361, EE36_15007, ISM_16635, HNE_2011, SPO2087, OB2597_03107, RSP_2838, Jann_2238, SKA53_04868, OG2516_04461, MED193_04611, ROS217_20457, RB2654_03219, Pden_4129)
- ntrY (Nitrogen regulation protein NtrY, sensor kinase (EC 2.7.3.-)): 14 of 14 genomes (TM1040_1360, EE36_15012, ISM_16630, HNE_2010, SPO2086, OB2597_03112, RSP_2839, Jann_2239, SKA53_04863, OG2516_04456, MED193_04606, ROS217_20452, RB2654_03224, Pden_4128)
- ntrX (Nitrogen assimilation transcriptional regulator NtrX, Fis family): 14 of 14 genomes (TM1040_1359, EE36_15017, ISM_16625, HNE_2009, SPO2085, OB2597_03117, RSP_2840, Jann_2240, SKA53_04858, OG2516_04451, MED193_04601, ROS217_20447, RB2654_03229, Pden_4127)
- glnB (Nitrogen regulatory protein P-II): 13 of 14 genomes (TM1040_1023, EE36_12708, ISM_05410, HNE_2083, SPO2294, RSP_0146, Jann_1516, SKA53_05805, OG2516_02329, MED193_05036, ROS217_18110, RB2654_02324, Pden_4461)
- glnA (Glutamine synthetase type I (EC 6.3.1.2)): 13 of 14 genomes (TM1040_1022, EE36_12698, ISM_05405, HNE_2084, SPO2295, RSP_0147, Jann_1515, SKA53_05810, OG2516_02324, MED193_05041, ROS217_18105, RB2654_02319, Pden_4462)
- glnK (Nitrogen regulatory protein P-II): 11 of 14 genomes (TM1040_2629, EE36_08228, ISM_08965, SPO3724, OB2597_10701, RSP_0889, Jann_4056, SKA53_13946, MED193_15832, ROS217_04115, RB2654_10683)
- amtB (Ammonium transporter): 10 of 14 genomes (TM1040_2630, EE36_08223, ISM_08960, SPO3723, OB2597_10696, Jann_4057, SKA53_13951, MED193_15827, ROS217_04110, RB2654_10688)
- ureD (Urease accessory protein, UreD): 9 of 14 genomes (TM1040_0388, EE36_08503, OB2597_07075, RSP_0310, Jann_1744, SKA53_14866, OG2516_01044, MED193_07968, ROS217_05379)
- ureA (Urease, gamma subunit (EC 3.5.1.5)): 9 of 14 genomes (TM1040_0387, EE36_08498, OB2597_07070, RSP_0309, Jann_1745, SKA53_14871, OG2516_01049, MED193_07973, ROS217_05374)
- ureB (Urease, beta subunit (EC 3.5.1.5)): 9 of 14 genomes (TM1040_0386, EE36_08488, OB2597_07060, RSP_0308, Jann_1747, SKA53_14876, OG2516_01054, MED193_07983, ROS217_05364)
- ureC (Urease, alpha subunit (EC 3.5.1.5)): 8 of 14 genomes (TM1040_0385, EE36_08483, OB2597_07050, Jann_1752, SKA53_14881, OG2516_01059, MED193_07988, ROS217_05359)
- ureE (Urease accessory protein, UreE): 8 of 14 genomes (TM1040_0382, EE36_08478, OB2597_07040, Jann_1754, SKA53_14891, OG2516_01064, MED193_07993, ROS217_05354)
- ureF (Urease accessory protein, UreF): 8 of 14 genomes (TM1040_0381, EE36_08473, OB2597_07035, Jann_1755, SKA53_14896, OG2516_01069, MED193_07998, ROS217_05349)
- ureG (Urease accessory protein, UreG): 8 of 14 genomes (TM1040_0380, EE36_08468, OB2597_07030, Jann_1756, SKA53_14901, OG2516_01074, MED193_08003, ROS217_05344)
- urtA (Urea ABC transporter, substrate-binding component): 6 of 14 genomes (EE36_10385, OB2597_15036, SKA53_09869, OG2516_01039, MED193_07963, RB2654_15836)
- urtB (Urea ABC transporter, permease component 1): 6 of 14 genomes (EE36_10390, OB2597_15041, SKA53_09864, OG2516_01034, MED193_07958, RB2654_15851)
- urtD (Urea ABC transporter, ATP-binding component 1): 6 of 14 genomes (EE36_10400, OB2597_15051, SKA53_09854, OG2516_01024, MED193_07948, RB2654_15861)
- urtE (Urea ABC transporter, ATP-binding component 1): 6 of 14 genomes (EE36_10405, OB2597_15056, SKA53_09849, OG2516_01019, MED193_07943, RB2654_15866)
- nasT (Nitrogen assimilation attenuator protein NasT): 6 of 14 genomes (EE36_07968, Jann_3038, MED193_14852, ROS217_14776, RB2654_12499, Pden_4455)
- nrtA2 (Nitrate ABC transporter, substrate-binding component): 6 of 14 genomes (EE36_07973, Jann_3039, MED193_14847, ROS217_14781, RB2654_12494, Pden_4454)
- amtB2 (Ammonium transporter): 4 of 14 genomes (RSP_0888, Jann_2232, MED193_04641, Pden_2032)
- gdhA (NADP-specific glutamate dehydrogenase (EC 1.4.1.4)): 3 of 14 genomes (TM1040_2150, EE36_02983, Jann_3440)
- nrtB (Nitrate ABC transporter, permease component): 3 of 14 genomes (Jann_3041, MED193_14837, RB2654_12484)
- nrtC (Nitrate ABC transporter, ATP-binding component): 3 of 14 genomes (Jann_3042, MED193_14832, RB2654_12479)
- nasD (Nitrite reductase, large subunit (EC 1.7.1.4)): 3 of 14 genomes (Jann_3043, MED193_14827, RB2654_12469)
- nasE (Nitrite reductase, small subunit (EC 1.7.1.4)): 3 of 14 genomes (Jann_3044, MED193_14822, RB2654_12464)
- nasA (Assimilatory nitrate reductase large subunit (EC:1.7.99.4)): 3 of 14 genomes (Jann_3045, MED193_14817, RB2654_12459)
- nrtA (Nitrate ABC transporter, substrate-binding component): 3 of 14 genomes (Jann_3040, MED193_14842, RB2654_12489)
- Jann_1753 (Conserved hypothetical protein): 2 of 14 genomes (TM1040_0384, Jann_1753)
- TM1040_0383 (Conserved hypothetical protein): 2 of 14 genomes (TM1040_0383, SKA53_14886)
- COG0547 (Glycosyl transferase, family 3): 2 of 14 genomes (Jann_3046, MED193_14812)
- cysG (Uroporphyrinogen-III methyltransferase (EC 2.1.1.107)): 2 of 14 genomes (Jann_3047, MED193_14807)
- OB2597_07055 (Hypothetical protein): 1 of 14 genomes (OB2597_07055)
- OB2597_07045 (Conserved hypothetical protein): 1 of 14 genomes (OB2597_07045)
- PF02627 (Putative alkylhydroperoxidase): 1 of 14 genomes (Jann_1750)
- Jann_1751 (Hypothetical protein): 1 of 14 genomes (Jann_1751)
- hmp (Nitric oxide dioxygenase): 1 of 14 genomes (RB2654_12474)

Biological process: Nitrogen assimilation
Effector: Phosphorylated NtrB, signal histidine kinase
Regulator family: Fis
